MNXR121908: RXN-7186.c

Reaction: 1D-myo-inositol hexakisphosphate + H(+) + ADP = 1D-myo-inositol 1,2,3,4,6-pentakisphosphate + ATP
Mass and charge balanced.
EC numbers: 2.7.1.140 (inositol-tetrakisphosphate 5-kinase)

The same reaction in each source database:
- MetaCyc RXN-7186: 1D-myo-inositol (1,2,3,4,6)-pentakisphosphate + ATP = H+ + phytate + ADP
- ModelSEED rxn24255 (RXN-7186.c): ATP + myo-Inositol 1,2,3,4,6-pentakisphosphate = ADP + H+ + Phytate
